ETV1 (ETS variant transcription factor 1)
Homo sapiens, CollecTRI

Content: signed transcription factor to target gene interactions collected from curated and text-mined resources

Activated targets (21):
- MUC4 (mucin 4, cell surface associated): ExTRI, NTNU curated; PMID 12855694
- MMP7 (matrix metallopeptidase 7): ExTRI, NTNU curated; PMID 23076342
- NAB2 (NGFI-A binding protein 2): ExTRI, NTNU curated; PMID 18096076
- FGF10 (fibroblast growth factor 10): ExTRI, NTNU curated; PMID 25109552
- TGFBR2 (transforming growth factor beta receptor 2): ExTRI, NTNU curated (sign from the factor's usual mode); PMID 10749119
- PSEN1 (presenilin 1): ExTRI, GOA, NTNU curated; PMID 12750007, 12928043
- ERBB2 (erb-b2 receptor tyrosine kinase 2): ExTRI, NTNU curated; PMID 12112028
- SMAD7 (SMAD family member 7): ExTRI, NTNU curated; PMID 12947087
- MMP3 (matrix metallopeptidase 3): ExTRI, NTNU curated; PMID 12054346
- TERT (telomerase reverse transcriptase): ExTRI, NTNU curated; PMID 14673140
- TIAM1 (TIAM Rac1 associated GEF 1): ExTRI, NTNU curated; PMID 22586091
- AR (androgen receptor): TRRUST (sign from the factor's usual mode); PMID 17505060
- PLAU (plasminogen activator, urokinase): ExTRI, NTNU curated; PMID 12054346
- CDKN2A (cyclin dependent kinase inhibitor 2A): HTRI (sign from the factor's usual mode); PMID 19340300
- MMP1 (matrix metallopeptidase 1): ExTRI, NTNU curated; PMID 11593430, 14550555
- GRIN2C (glutamate ionotropic receptor NMDA type subunit 2C): ExTRI, NTNU curated; PMID 22586091
- DNPH1 (2'-deoxynucleoside 5'-phosphate N-hydrolase 1): ExTRI, NTNU curated; PMID 18726892
- POMC (proopiomelanocortin): ExTRI, NTNU curated; PMID 21622576
- TH (tyrosine hydroxylase): ExTRI, NTNU curated (sign from the factor's usual mode); PMID 20357122
- DYM (dymeclin): ExTRI, NTNU curated; PMID 12855694
- CAT (catalase): TRRUST (sign from the factor's usual mode); PMID 19763505

Repressed targets (1):
- HES5 (hes family bHLH transcription factor 5): Pavlidis2021; PMID 22735158
